Organism: Yersinia pseudotuberculosis serotype I (strain IP32953)

Sub-pathway: sulfite from sulfate
Step 1 of 3: Sulfate adenylyltransferase subunit 2, gene cysD (YPTB0765), UniProt Q66EC8, EC 2.7.7.4
  sulfate + ATP + H(+) = adenosine 5'-phosphosulfate + diphosphate [RHEA:18133]
  Evidence for the pathway: by sequence model
Step 1 of 3: Sulfate adenylyltransferase subunit 1, gene cysN (YPTB0766), UniProt Q66EC7, EC 2.7.7.4
  sulfate + ATP + H(+) = adenosine 5'-phosphosulfate + diphosphate [RHEA:18133]
  Function: With CysD forms the ATP sulfurylase (ATPS) that catalyzes the adenylation of sulfate producing adenosine 5'-phosphosulfate (APS) and diphosphate, the first enzymatic step in sulfur assimilation pathway. APS synthesis involves the formation of a high-energy phosphoric-sulfuric acid anhydride bond driven by GTP hydrolysis by CysN coupled to ATP hydrolysis by CysD.
  Evidence for the pathway: by sequence model
Step 3 of 3: Phosphoadenosine 5'-phosphosulfate reductase, gene cysH (YPTB0761), UniProt Q66ED2, EC 1.8.4.8
  [thioredoxin]-disulfide + sulfite + adenosine 3',5'-bisphosphate + 2 H(+) = [thioredoxin]-dithiol + 3'-phosphoadenylyl sulfate [RHEA:11724]
  Location: Cytoplasm
  Function: Catalyzes the formation of sulfite from phosphoadenosine 5'-phosphosulfate (PAPS) using thioredoxin as an electron donor.
  Evidence for the pathway: by sequence model

Sub-pathway: hydrogen sulfide from sulfite (NADPH route)
Step 1 of 1: Sulfite reductase [NADPH] hemoprotein beta-component, gene cysI (YPTB0760), UniProt Q66ED3, EC 1.8.1.2
  hydrogen sulfide + 3 NADP(+) + 3 H2O = sulfite + 3 NADPH + 4 H(+) [RHEA:13801]
  Cofactors: siroheme, [4Fe-4S] cluster
  Evidence for the pathway: by sequence model
Step 1 of 1: Sulfite reductase [NADPH] flavoprotein alpha-component, gene cysJ (YPTB0759), UniProt Q66ED4, EC 1.8.1.2
  hydrogen sulfide + 3 NADP(+) + 3 H2O = sulfite + 3 NADPH + 4 H(+) [RHEA:13801]
  Cofactors: FAD, FMN
  Function: Component of the sulfite reductase complex that catalyzes the 6-electron reduction of sulfite to sulfide. This is one of several activities required for the biosynthesis of L-cysteine from sulfate. The flavoprotein component catalyzes the electron flow from NADPH -> FAD -> FMN to the hemoprotein component.
  Evidence for the pathway: by sequence model

Pathway: hydrogen sulfide biosynthesis (sulfur metabolism) in Yersinia pseudotuberculosis serotype I (strain IP32953).
